Thymidylate Synthase Expression Determines Pemetrexed Targets and Resistance Development in Tumour Cells
Thymidylate Synthase Expression Determines Pemetrexed Targets and Resistance Development in Tumour Cells. Aitziber Buqué, et al. PLoS One. 2013;8(5):e63338. PMC3652812, F4

Firstly, there is an accumulation of the AMP analogue ZMP that induces the activation of the AMPK pathway, starting a cascade of signalling that affects mTOR and PI3P/Akt pathways; mTOR is inactivated and the accumulation of its downstream unphosphorylated substrates facilitates the apoptosis process. Akt also remains inactive, unable to block p53 and to activate mTOR. On the other hand, the inhibition of TS, DHFR, GARFT and AICART induces oxidative stress and DNA damage which in turn is detected by p53 and caspase-dependent and independent mitochondrial apoptosis that is activated as has been previously reported. Together all processes lead to an imbalance between cell death and survival stimuli that result in enhanced apoptotic signalling.

Candidate Homo sapiens genes, from OCR of the figure and alias matching: DHFR, MTOR, BAX
